MNXR116286: Acyl-homoserine-lactone acylase

Reaction: N-(3-oxododecanoyl)-L-homoserine lactone (MNXM12333) + H2O (WATER) = L-homoserine lactone (MNXM1834) + 3-oxododecanoate (MNXM3172)
Mass and charge balanced.
Compounds:
- N-(3-oxododecanoyl)-L-homoserine lactone (MNXM12333; chebi:44534), C16H27NO4, charge 0, SMILES CCCCCCCCCC(=O)CC(=O)N[C@H]1CCOC1=O
- H2O (WATER; mnx:WATER), H2O, charge 0, SMILES [H]O[H]
- L-homoserine lactone (MNXM1834; chebi:58633), C4H8NO2, charge 1, SMILES [NH3+][C@H]1CCOC1=O
- 3-oxododecanoate (MNXM3172; chebi:29743), C12H21O3, charge -1, SMILES CCCCCCCCCC(=O)CC(=O)[O-]
EC numbers: 3.5.1.97 (acyl-homoserine-lactone acylase)

The same reaction in each source database:
- MetaCyc RXN-10042 (Acyl-homoserine-lactone acylase): PAI-1 + H2O => L-homoserine lactone + 3-oxo-dodecanoate
- ModelSEED rxn45562 (Acyl-homoserine-lactone acylase): H2O + N-(3-oxo-dodecanoyl)-L-homoserine lactone = 3-Oxododecanoate + L-Homoserine lactone
